MNXR151788: glycine:ferricytochrome-c oxidoreductase (deaminating)

Reaction: 2 H(+) + glyoxylate + NH4(+) + 2 Ferrocytochrome c = glycine + 2 Ferricytochrome c + H2O
Mass and charge balanced.
Compounds:
- H(+) (MNXM1; mnx:PROTON), H, charge 1, SMILES [H+]
- glyoxylate (MNXM69; chebi:36655), C2HO3, charge -1, SMILES O=CC(=O)[O-]
- NH4(+) (MNXM729302; chebi:28938), H4N, charge 1, SMILES [H][N+]([H])([H])[H]
- Ferrocytochrome c (MNXM731957; keggC:C00126), C42H44FeN8O8S2*4, charge 0, SMILES [*]NC(=O)[C@H](CSC(C)C1=C(C)/C2=C/C3=C(C(C)SC[C@H](NC([*])=O)C(=O)N[*])C(C)=C4/C=C5\N=C(/C=C6C(/CCC(=O)O)=C(C)/C(=C/C1=N2)N/6[Fe]N43)C(CCC(=O)O)=C5C)NC([*])=O
- glycine (MNXM29; chebi:57305), C2H5NO2, charge 0, SMILES [NH3+]CC(=O)[O-]
- Ferricytochrome c (MNXM731952; keggC:C00125), C42H44FeN8O8S2*4, charge 1, SMILES [*]NC(=O)[C@H](CSC(C)C1=C(C)/C2=C/C3=C(C(C)SC[C@H](NC([*])=O)C(=O)N[*])C(C)=C4/C=C5\N=C(/C=C6C(/CCC(=O)O)=C(C)/C(=C/C1=N2)N/6[Fe+]N43)C(CCC(=O)O)=C5C)NC([*])=O
- H2O (WATER; mnx:WATER), H2O, charge 0, SMILES [H]O[H]
EC numbers: 1.4.2.1 (glycine dehydrogenase (cytochrome))

The same reaction in each source database:
- KEGG R00364 (glycine:ferricytochrome-c oxidoreductase (deaminating)): Glycine + H2O + 2 Ferricytochrome c <=> Glyoxylate + Ammonia + 2 Ferrocytochrome c + 2 H+
